VPA induces apoptosis and inhibits IL-4 production in TGD lymphocytes
Exploring the Drug Repurposing Versatility of Valproic Acid as a Multifunctional Regulator of Innate and Adaptive Immune Cells. Rodolfo Soria-Castro, et al. J Immunol Res. 2019;2019:9678098. PMC6437734, F9

VPA induces apoptosis and inhibits IL-4 production in Tγδ lymphocytes. The proliferation of Tγδ lymphocytes arising from PBMC cultures, which are stimulated with IL-2 and zoledronic acid, is related to the promotion by the latter of the inhibition of the mevalonate pathway in monocytes, which upregulates pyrophosphate isopentenyl. This molecule is probably identified by the TCR of lymphocytes, but this has not been demonstrated. Furthermore, IL-2 sends proliferation and survival signals to these cells. However, VPA inhibits those mechanisms by promoting an increase in the intracellular molecules IL-4δ13 and IL-4Rα, which have a direct effect on the induction of apoptosis and on the inhibition of IL-4 by blocking the AP1 signaling pathway. One additional VPA-related effect is the increase in H3 acetylation at the IL-4 locus, as well as a reduction in both CD95 and NKG2D. Green arrows indicate the processes, molecules, or mediators in the signaling pathway that are augmented and/or promoted by VPA. Red arrows indicate processes, molecules, or mediators in the signaling pathway that are inhibited by VPA. Figure based on [].

Possible Homo sapiens genes, matched automatically to the figure's text: TRD, IL4, FOSB, JUNB, JUND, FOSL2, JUN, IL2, FOSL1, FAS, TRA, TRB, FOS, TRG, KLRK1, IL2RA
